MNXR167052: reaction in the MetaNetX namespace

Reaction: malonyl-CoA + H(+) + isopentadecanoyl-CoA = CO2 + CoA + 3-oxoisoheptadecanoyl-CoA
Mass and charge balanced.
Compounds:
- malonyl-CoA (MNXM1106093; chebi:57384), C24H33N7O19P3S, charge -5, SMILES CC(C)(COP(=O)([O-])OP(=O)([O-])OC[C@H]1O[C@@H](N2C=NC3=C2N=CN=C3N)[C@H](O)[C@@H]1OP(=O)([O-])[O-])[C@@H](O)C(=O)NCCC(=O)NCCSC(=O)CC(=O)[O-]
- H(+) (MNXM1; mnx:PROTON), H, charge 1, SMILES [H+]
- isopentadecanoyl-CoA (MNXM33350; chebi:70827), C36H60N7O17P3S, charge -4, SMILES CC(C)CCCCCCCCCCCC(=O)SCCNC(=O)CCNC(=O)[C@H](O)C(C)(C)COP(=O)([O-])OP(=O)([O-])OC[C@H]1O[C@@H](N2C=NC3=C2N=CN=C3N)[C@H](O)[C@@H]1OP(=O)([O-])[O-]
- CO2 (MNXM13; chebi:16526), CO2, charge 0, SMILES O=C=O
- CoA (MNXM727276; chebi:57287), C21H32N7O16P3S, charge -4, SMILES CC(C)(COP(=O)([O-])OP(=O)([O-])OC[C@H]1O[C@@H](N2C=NC3=C2N=CN=C3N)[C@H](O)[C@@H]1OP(=O)([O-])[O-])[C@@H](O)C(=O)NCCC(=O)NCCS
- 3-oxoisoheptadecanoyl-CoA (MNXM97193; chebi:71445), C38H62N7O18P3S, charge -4, SMILES CC(C)CCCCCCCCCCCC(=O)CC(=O)SCCNC(=O)CCNC(=O)[C@H](O)C(C)(C)COP(=O)([O-])OP(=O)([O-])OC[C@H]1O[C@@H](N2C=NC3=C2N=CN=C3N)[C@H](O)[C@@H]1OP(=O)([O-])[O-]

The same reaction in each source database:
- Rhea 35335: isopentadecanoyl-CoA + malonyl-CoA + H(+) = 3-oxoisoheptadecanoyl-CoA + CO2 + CoA
